Possible Homo sapiens genes, matched automatically to the figure's text: APC, LRP6, CTNNB1, RNF43, ZNRF3

Caption: Binding of Wnt ligands to cognate receptors Frizzled and Lrp5/6 leads to the formation of a multiprotein complex known as the signalosome. The signalosome recruits Dvl, Axin, Gsk3, and casein kinases to the plasma membrane, leading to the dissociation of the cytosolic destruction complex. In turn, this promotes β-catenin stabilization, which translocates into the nucleus. Here, together with TCF/LEF transcription factors, β-catenin induces Wnt target gene activation. Axin2, Rnf43 and Znrf3 are both target genes and inhibitors of the Wnt pathway, thus forming a negative feedback loop.
Paper: Clone wars: From molecules to cell competition in intestinal stem cell homeostasis and disease. Gabriele Colozza, et al. Exp Mol Med. 2022 Sep;54(9):1367-1378. PMC9534868, F2
Pathway figure: Activation of the canonical Wnt signaling pathway
